L-threonine biosynthesis in Brucella abortus (strain 2308)

Class: Amino-acid biosynthesis

Sub-pathway: L-threonine from L-aspartate
Step 4 of 5: Homoserine kinase, gene thrB (BAB1_0502), UniProt Q2YMI4, EC 2.7.1.39
  L-homoserine + ATP = O-phospho-L-homoserine + ADP + H(+) [RHEA:13985]
  Evidence for the pathway: by sequence model
